Kinetic measurements of one enzymatic reaction
Pyricularia oryzae: With incorporation of two atoms of oxygen (EC 1.13.11), MGG_08499 (G4NAP4). Source: Expression and characterization of manganese lipoxygenase of the rice blast fungus reveals prominent sequential lipoxygenation of α-linolenic acid (PMID 26264916).
  forward direction; cofactor Mn2+; rate law Michaelis-Menten; recombinant; pH 9, 21 °C; concentration(O2) 0.00025 M, kcat 2.9 ± 0.1 s^-1

Reaction: O2 + 7,10,13-Hexadecatrienoic acid <-> Hydroperoxyhexadecatrienoic acid (SABIO-RK)